Odc1 (MGI:MGI:97402)
Organism: Mus musculus
Type: Gene Ontology causal activity model

Annotated activities:
- Odc1 acts causally upstream of or within kidney development (results in development of metanephros) [mutant phenotype: PMID 16138831]
- Odc1 acts causally upstream of or within positive regulation of cell population proliferation [mutant phenotype: PMID 16138831]
- Odc1 has ornithine decarboxylase activity [direct assay: PMID 16916800]
Other statements:
- Odc1 (located in cytosol) [direct assay: PMID 16916800]